Urate degradation in Bacillus subtilis (strain 168)

Class: Purine metabolism

Sub-pathway: (S)-allantoin from urate
Step 1 of 3: Uric acid degradation bifunctional protein PucL, gene pucL (BSU32450), UniProt O32141, EC 4.1.1.97, 1.7.3.3
  5-hydroxy-2-oxo-4-ureido-2,5-dihydro-1H-imidazole-5-carboxylate + H(+) = (S)-allantoin + CO2 [RHEA:26301]
  urate + O2 + H2O = 5-hydroxyisourate + H2O2 [RHEA:21368]
Step 2 of 3: 5-hydroxyisourate hydrolase, gene pucM (BSU32460), UniProt O32142, EC 3.5.2.17
  5-hydroxyisourate + H2O = 5-hydroxy-2-oxo-4-ureido-2,5-dihydro-1H-imidazole-5-carboxylate + H(+) [RHEA:23736] PMID:16098976
  Evidence for the pathway: experimental (PMID:16098976)
Step 3 of 3: Uric acid degradation bifunctional protein PucL, gene pucL (BSU32450), UniProt O32141, EC 4.1.1.97, 1.7.3.3
  5-hydroxy-2-oxo-4-ureido-2,5-dihydro-1H-imidazole-5-carboxylate + H(+) = (S)-allantoin + CO2 [RHEA:26301]
  urate + O2 + H2O = 5-hydroxyisourate + H2O2 [RHEA:21368]
  Function: Catalyzes two steps in the degradation of uric acid, i.e. the oxidation of uric acid to 5-hydroxyisourate (HIU) and the stereoselective decarboxylation of 2-oxo-4-hydroxy-4-carboxy-5-ureidoimidazoline (OHCU) to (S)-allantoin.
